One subsystem of Ankrah2021 - Genome scale metabolic model of Drosophila gut microbe Acetobacter pomorum (BioModels MODEL2002040003), a genome-scale metabolic model of Acetobacter pomorum: 13 reactions and 21 genes.

reaction | equation | compartment | EC | gene rule | PMID
PRODTHLOX | NADP+ + Protein dithiol ⇌ H+ + NADPH + Protein disulfide | cytoplasm | 1.8.1.8 | ApDm4_2176 | -
METALA1c | H2O + L-methionyl-L-alanine ⇌ L-Alanine + L-Methionine | cytoplasm | 3.4.11.18, 3.4.11.1, 3.4.11.23 | ApDm4_0425 or ApDm4_2595 or ApDm4_2457 | -
Alcohol dehydrogenase Bile acid biosynthesis EC:1.1.1.1 | NAD+ + 3alpha,7alpha,26-Trihydroxy-5beta-cholestane ⇌ H+ + NADH + 3alpha,7alpha-Dihydroxy-5beta-cholestan-26-al | cytoplasm | 1.1.1.1 | ApDm4_0494 or ApDm4_1179 or ApDm4_2068 or ApDm4_1863 | -
ACTNDH | R Acetoin + CoA + NAD+ ⇌ Acetaldehyde + Acetyl-CoA + H+ + NADH | cytoplasm | 2.3.1.190, 1.2.4.- | ApDm4_2736 and ApDm4_2737 and ApDm4_2738 | -
Pyruvate decarboxylase | H+ + Pyruvate ⇌ Acetaldehyde + CO2 | cytoplasm | 4.1.1.1 | ApDm4_1820 | -
HCO3 equilibration reaction | CO2 + H2O ⇌ H+ + Bicarbonate | cytoplasm | 4.2.1.1 | ApDm4_2679 | -
FRDOr | Reduced ferredoxin + H+ + NADP+ ⇌ Oxidized ferredoxin + NADPH | cytoplasm | 1.18.1.2 | ApDm4_2447 | -
Superoxide dismutase | 2 H+ + 2 Superoxide anion → Hydrogen peroxide + O2 | cytoplasm | 1.15.1.1 | ApDm4_0038 | -
Glutaredoxin reductase | glutaredoxin (oxidized) + 2 Reduced glutathione → glutaredoxin (reduced) + Oxidized glutathione | cytoplasm | 1.8.4.2 | ApDm4_0125 or ApDm4_0616 | -
ATP maintenance requirement | ATP + H2O → ADP + H+ + Phosphate | cytoplasm | 3.6.1.15, 3.6.1.3, 3.6.1.5 | - | -
PAAMOR | Adenosine 5'-phosphosulfate + Reduced thioredoxin → AMP + 2 H+ + Sulfite + Oxidized thioredoxin | cytoplasm | 1.8.4.10 | ApDm4_0658 | -
TRDOXOX | H2O + Peptide-L-methionine + Oxidized thioredoxin ⇌ Peptide-L-methionine (R)-S-oxide + Reduced thioredoxin | cytoplasm | 1.8.4.12 | ApDm4_0335 | -
Hydrogen peroxide reductase (thioredoxin) | Hydrogen peroxide + Reduced thioredoxin → 2 H2O + Oxidized thioredoxin | cytoplasm | 1.11.1.16 | (ApDm4_0926 and ApDm4_1967) or ApDm4_0926 | -

Subsystem: Unassigned